Cap-specific mRNA (nucleoside-2'-O-)-methyltransferase 1 (gene FTSJD2, UniProt Q8N1G2, HMDBP11842, locus 6p21.2); also called Cap1 2'O-ribose methyltransferase 1, FtsJ methyltransferase domain-containing protein 2, Interferon-stimulated gene 95 kDa protein, MTr1, hMTr1, ISG95

Organism: Homo sapiens
EC: 2.1.1.57
Specific function: S-adenosyl-L-methionine-dependent methyltransferase that mediates mRNA cap1 2'-O-ribose methylation to the 5'-cap structure of mRNAs. Methylates the ribose of the first nucleotide of a m(7)GpppG-capped mRNA to produce m(7)GpppNmp (cap1). Cap1 modification is linked to higher levels of translation. May be involved in the interferon response pathway.

Reactions
S-Adenosylmethionine + m(7)G(5')pppR-RNA = S-Adenosylhomocysteine + m(7)G(5')pppRm-RNA (experimental data)

Associated metabolites
S-Adenosylmethionine; S-Adenosylhomocysteine

Gene Ontology
Biological process: 7-methylguanosine mRNA capping
Cellular component: cytoplasm; nucleus
Molecular function: nucleic acid binding; mRNA (nucleoside-2'-O-)-methyltransferase activity